# Pevonedistat hydrochloride (JAN/USAN)
KEGG drug D10654

[Properties]
- Formula: C21H25N5O4S. HCl
- Exact mass: 479.1394
- Mol weight: 479.98

[Efficacy]
- Antineoplastic

[Targets]
- NAE1

[Classification]
- Target-based classification of drugs > Not elsewhere classified > Cellular process > Ubiquitin system > NAE1

[Comment]
- Oncology
- Chemical structure group: DG01832

[Cross-references]
- CAS: 1160295-21-5
- PubChem: 254741615
